Aging and Herbal Interventions: Mechanistic Insights and Therapeutic Potential
Aging and Herbal Interventions: Mechanistic Insights and Therapeutic Potential. Divyesh Suvedi, et al. J Cosmet Dermatol. 2025 Jul 24;24(7). PMC12287899, F5

The signaling pathways for various reporter cell lines include: (A) HEK‐Blue TNF‐α signaling pathway, (B) HEK‐Blue IL‐1β signaling pathway, and (C) THP1‐Blue NF‐κB signaling pathway

Text mining of the figure suggests these Homo sapiens genes: TH, TNF, TRADD, TRAF2, TLR5, JAK1, JAK2, MYD88, TRAF6
